homogentisate solanesyltransferase
Rhea reaction RHEA:37995

Enzyme classification: EC 2.5.1.117, homogentisate solanesyltransferase
Equation: all-trans-nonaprenyl diphosphate + homogentisate + H(+) = 2-methyl-6-(all-trans-nonaprenyl)benzene-1,4-diol + CO2 + diphosphate
Left side:
- all-trans-nonaprenyl diphosphate [all-trans-nonaprenyl diphosphate(3−)]: CHEBI:58391; formula C45H73O7P2, charge -3; SMILES CC(C)=CCC/C(C)=C/CC/C(C)=C/CC/C(C)=C/CC/C(C)=C/CC/C(C)=C/CC/C(C)=C/CC/C(C)=C/CC/C(C)=C/COP(=O)([O-])OP(=O)([O-])[O-]
- homogentisate: CHEBI:16169; formula C8H7O4, charge -1; SMILES O=C([O-])Cc1cc(O)ccc1O
- H(+) [hydron]: CHEBI:15378; formula H, charge 1; SMILES [H+]
Right side:
- 2-methyl-6-(all-trans-nonaprenyl)benzene-1,4-diol [2-methyl-6-all-trans-nonaprenyl-1,4-benzoquinone]: CHEBI:75402; formula C52H80O2, charge 0; SMILES CC(C)=CCC/C(C)=C/CC/C(C)=C/CC/C(C)=C/CC/C(C)=C/CC/C(C)=C/CC/C(C)=C/CC/C(C)=C/CC/C(C)=C/Cc1cc(O)cc(C)c1O
- CO2 [carbon dioxide]: CHEBI:16526; formula CO2, charge 0; SMILES O=C=O
- diphosphate [diphosphate(3−)]: CHEBI:33019; formula HO7P2, charge -3; SMILES O=P([O-])([O-])OP(=O)([O-])O
Reaction SMILES (left to right): CC(C)=CCC/C(C)=C/CC/C(C)=C/CC/C(C)=C/CC/C(C)=C/CC/C(C)=C/CC/C(C)=C/CC/C(C)=C/CC/C(C)=C/COP(=O)([O-])OP(=O)([O-])[O-].O=C([O-])CC1=CC(O)=CC=C1O.[H+]>>CC(C)=CCC/C(C)=C/CC/C(C)=C/CC/C(C)=C/CC/C(C)=C/CC/C(C)=C/CC/C(C)=C/CC/C(C)=C/CC/C(C)=C/CC1=C(O)C(C)=CC(O)=C1.O=C=O.O=P([O-])([O-])OP(=O)([O-])O
Status: approved, chemically balanced.
Gene Ontology function: GO:0010357 homogentisate solanesyltransferase activity
Cross-references: MetaCyc RXN-2761; KEGG R08782

Enzymes curated in Swiss-Prot (2 proteins, 2 organisms):
- Arabidopsis thaliana (Mouse-ear cress): HST, Homogentisate solanesyltransferase, chloroplastic (Q1ACB3; experimental; PMID:16989822, PMID:20400515)
- Chlamydomonas reinhardtii (Chlamydomonas smithii): HST, Homogentisate solanesyltransferase, chloroplastic (A1JHN0; experimental; PMID:16989822, PMID:20400515)

Literature: PMID:16989822, PMID:20400515
